A compound

[Properties]
Formula: C15H20O8
Exact mass: 328.1158
Mol weight: 328.31

[Classification]
Phytochemical compounds > Terpenoids > Sesquiterpenoids (C15) > Others
Natural toxins > Phytotoxins > Terpenoids > Sesquiterpenoids

The compound described above: Anisatin
KEGG compound C09294

[Cross-references]
CAS: 5230-87-5
PubChem: 11485
ChEBI: 182764
KNApSAcK: C00003212
NIKKAJI: J15.736H
